Organism: Pseudomonas aeruginosa PAO1
Location: Unknown

Protein: Uncharacterized protein hypothetical protein (putative pseudogene) (PA0369)